iYS1720: Glycine and Serine Metabolism
Organism: Salmonella pan-reactome
14 reactions and 15 genes.

reaction | equation | compartment | EC | gene rule | PMID
D-serine dehydrogenase | Nicotinamide adenine dinucleotide phosphate + D-Serine <=> 2-Aminomalonate semialdehyde + H+ + Nicotinamide adenine dinucleotide phosphate - reduced | cytosol | - | YdfG [STM1511] | -
L-serine dehydrogenase | Nicotinamide adenine dinucleotide phosphate + L-Serine <=> 2-Aminomalonate semialdehyde + H+ + Nicotinamide adenine dinucleotide phosphate - reduced | cytosol | 1.1.1.276 | YdfG [STM1511] | -
Glycerate kinase | ATP + (R)-Glycerate => D-Glycerate 2-phosphate + ADP + H+ | cytosol | 2.7.1.31, 2.7.1.165 | GarK [STM3247] | -
N-methyltryptophan oxidase | N-Methyltryptophan + H2O + O2 => Formaldehyde + Hydrogen peroxide + L-Tryptophan | cytosol | 1.5.3.2 | SolA [STM1160] | -
Phosphoglycerate dehydrogenase | 3-Phospho-D-glycerate + Nicotinamide adenine dinucleotide => 3-Phosphohydroxypyruvate + H+ + Nicotinamide adenine dinucleotide - reduced | cytosol | 1.1.1.95 | SerA [STM3062] | -
Phosphoserine transaminase | 3-Phosphohydroxypyruvate + L-Glutamate => 2-Oxoglutarate + O-Phospho-L-serine | cytosol | 2.6.1.52 | SerC [STM0977] | -
Phosphoserine phosphatase (L-serine) | H2O + O-Phospho-L-serine => Phosphate + L-Serine | cytosol | 3.1.3.3 | SerB [STM4578] | -
Glycine hydroxymethyltransferase, reversible | L-Serine + 5,6,7,8-Tetrahydrofolate <=> Glycine + H2O + 5,10-Methylenetetrahydrofolate | cytosol | 2.1.2.1 | GlyA [STM2555] | -
Glycine C-acetyltransferase | Acetyl-CoA + Glycine <=> L-2-Amino-3-oxobutanoate + Coenzyme A | cytosol | 2.3.1.29, 2.3.1.37 | Kbl [STM3709] | -
L-serine deaminase | L-Serine => Ammonium + Pyruvate | cytosol | 4.3.1.15, 4.3.1.19, 4.3.1.17 | TdcG [STM3240] or SdaA [STM1826] or SdaB [STM2971] or None [STM2196] | -
Phospho-L-serine phosphatase (periplasmic) | H2O + O-Phospho-L-serine => Phosphate + L-Serine | periplasm | 3.1.3.3 | AphA [STM4249] | -
D-serine deaminase | D-Serine => Ammonium + Pyruvate | cytosol | 4.3.1.18 | DsdA [STM3802] | -
L-threonine dehydrogenase | Nicotinamide adenine dinucleotide + L-Threonine => L-2-Amino-3-oxobutanoate + H+ + Nicotinamide adenine dinucleotide - reduced | cytosol | 1.1.1.103 | Tdh [STM3708] | -
Sarcosine oxidase | H2O + O2 + Sarcosine => Formaldehyde + Glycine + Hydrogen peroxide | cytosol | 1.5.3.1 | SolA [STM1160] | - Closed in the default model.

Genes: YdfG, GlyA, Kbl, GarK, SolA, SerA, SerC, SerB, AphA, DsdA, Tdh, TdcG, SdaA, SdaB, None